choline dehydrogenase
KEGG ortholog K00108
Symbol: betA, CHDH
EC: 1.1.99.1

Reactions catalysed
- Choline + Acceptor <=> Betaine aldehyde + Reduced acceptor (R01025)

Pathways
- Glycine, serine and threonine metabolism (map00260)
- One carbon pool by folate (map00670)
- Metabolic pathways (map01100)

Modules
- Betaine biosynthesis, choline => betaine (M00555)

Functional classification
- Enzymes > 1. Oxidoreductases > 1.1  Acting on the CH-OH group of donors > 1.1.99  With unknown physiological acceptors > 1.1.99.1  choline dehydrogenase

Genes in model organisms
- Homo sapiens (human): CHDH
- Mus musculus (house mouse): Chdh
- Caenorhabditis elegans (nematode): chdh-1
- Escherichia coli K-12 MG1655: betA
- Rattus norvegicus (rat): Chdh
- Danio rerio (zebrafish): chdh
- Pseudomonas aeruginosa PAO1: PA2124, PA3710, betA

Cross-references
- COG: COG2303
- GO: 0008812

References
- Landfald B and Strom AR. Choline-glycine betaine pathway confers a high level of osmotic tolerance in Escherichia coli. J Bacteriol 165:849-55 (1986) PMID:3512525
- Huang S and Lin Q. Functional expression and processing of rat choline dehydrogenase precursor. Biochem Biophys Res Commun 309:344-50 (2003) doi:10.1016/j.bbrc.2003.08.010
